# ILK-HSP90-CDC37 complex

Organism: Homo sapiens
Source: CORUM
Cell line: HEK293T cells
Purification: coimmunoprecipitation
Reference: PMID 15882985

Subunits (3):
- CDC37 (cell division cycle 37, HSP90 cochaperone): Hsp90 co-chaperone Cdc37
- ILK (integrin linked kinase): Scaffold protein ILK
- HSP90AA1 (heat shock protein 90 alpha family class A member 1): Heat shock protein HSP 90-alpha
